# 3,5,7,9,11,13,15-Heptaoxo-octadecanoyl-[acp]
KEGG compound C12350

[Properties]
  Formula: C18H21O8SR

[Reactions]
  Butanoyl-CoA + 7 Malonyl-CoA + Acyl-carrier protein <=> 3,5,7,9,11,13,15-Heptaoxo-octadecanoyl-[acp] + 7 CO2 + 7 CoA (R06637, EC 2.3.1.-)

[Pathways]
  Biosynthesis of type II polyketide backbone (map01056)

[Classification]
  Lipids > FA  Fatty acyls > FA07 Fatty esters > FA0706 Fatty acyl ACPs

[Cross-references]
  PubChem: 582740
  LIPIDMAPS: LMFA07060023
